Ellagic Acid
Aphis gossypii, Comparative Toxicogenomics Database, MeSH D004610

Ellagic Acid binds to protein:
- GSTS1, GSTS2 (PMID 25512683)
